Ortholog: spermidine export protein MdtI
KEGG ortholog K11742
Symbol: mdtI

## Functional classification
* KEGG Orthology (KO) > Brite Hierarchies > Protein families: signaling and cellular processes > Transporters
* Transporters > Other transporters > Electrochemical potential-driven transporters

## Genes in model organisms
* Escherichia coli K-12 MG1655: mdtI
* Pseudomonas aeruginosa PAO1: PA1540

## Cross-references
* COG: COG2076
* TC: 2.A.7.1.9

## References
* Higashi K et al. Identification of a spermidine excretion protein complex (MdtJI) in Escherichia coli. J Bacteriol 190:872-8 (2008) PMID:18039771
